Oxidative phosphorylation in Choristoneura occidentalis biennis (Two-year-cycle budworm moth) (Choristoneura biennis)

Class: Energy metabolism

Member: Cytochrome c oxidase subunit 1, gene COI, UniProt P50668, EC 7.1.1.9
  4 Fe(II)-[cytochrome c] + O2 + 8 H(+)(in) => 4 Fe(III)-[cytochrome c] + 2 H2O + 4 H(+)(out) [RHEA:11436]
  Cofactors: heme, Cu cation
  Location: Mitochondrion inner membrane; Multi-pass membrane protein
  Function: Component of the cytochrome c oxidase, the last enzyme in the mitochondrial electron transport chain which drives oxidative phosphorylation. The respiratory chain contains 3 multisubunit complexes succinate dehydrogenase (complex II, CII), ubiquinol-cytochrome c oxidoreductase (cytochrome b-c1 complex, complex III, CIII) and cytochrome c oxidase (complex IV, CIV), that cooperate to transfer electrons derived from NADH and succinate to molecular oxygen, creating an electrochemical gradient over the inner membrane that drives transmembrane transport and the ATP synthase. Cytochrome c oxidase is the component of the respiratory chain that catalyzes the reduction of oxygen to water. Electrons originating from reduced cytochrome c in the intermembrane space (IMS) are transferred via the dinuclear copper A center (CU(A)) of subunit 2 and heme A of subunit 1 to the active site in subunit 1, a binuclear center (BNC) formed by heme A3 and copper B (CU(B)). The BNC reduces molecular oxygen to 2 water molecules using 4 electrons from cytochrome c in the IMS and 4 protons from the mitochondrial matrix.
  Evidence for the pathway: by similarity
